Reaction: GTP + RNA <-> Diphosphate + RNA (SABIO-RK)

Bacillus subtilis: DNA-directed RNA polymerase (EC 2.7.7.6), yonO (O31945). Source: Single-peptide DNA-dependent RNA polymerase homologous to multi-subunit RNA polymerase (PMID 28585540).
  - RNA + GTP => Diphosphate + RNA; activated by DNA; rate law Michaelis-Menten; recombinant; 10 °C; Km(GTP) 0.000126 ± 4.1e-05 M
Escherichia coli: DNA-directed RNA polymerase (EC 2.7.7.6). Source: Single-peptide DNA-dependent RNA polymerase homologous to multi-subunit RNA polymerase (PMID 28585540).
  - RNA + GTP => RNA + Diphosphate; activated by DNA; rate law Michaelis-Menten; recombinant; 10 °C; Km(GTP) 0.000458 ± 2.3e-05 M